ABCG4 (Homo sapiens): relations recorded in Comparative Toxicogenomics Database
Gene-to-gene relations here were derived automatically, often by joining two papers through a shared chemical. They need not mean that one gene acts on the other.

ABCG4 has its expression controlled by TGFB1 [PMID 30165855].
ABCG4 is affected by 17beta-estradiol [PMID 30165855]; Arsenic [PMID 32525701]; Vincristine [PMID 19944135]; aflatoxin B1 [PMID 22100608]; aldehyde [PMID 25014914]; benzo[a]pyrene [PMID 22228805, 27901495, 32234424]; butanal [PMID 26079696]; cisplatin [PMID 27392435]; ethylparaben [PMID 37690743]; exemestane [PMID 17254854]; lead(0) [PMID 28903495]; niclosamide [PMID 36318118]; pentanal [PMID 26079696]; propanal [PMID 26079696]; sunitinib [PMID 31533062]; testosterone [PMID 33359661].